beta-D-galactosyl-(1<->1')-N-hexadecanoylsphingosine (cpd41185) in ModelSEED biochemistry

formula C40H77NO8, charge 0; SMILES CCCCCCCCCCCCC/C=C/[C@@H](O)[C@H](CO[C@@H]1O[C@H](CO)[C@H](O)[C@H](O)[C@H]1O)NC(=O)CCCCCCCCCCCCCCC; InChIKey VJLLLMIZEJJZTE-DKZZKAIRSA-N

Synonyms: N-palmitoylpsychosine; GalCer(d18:1/16:0); Galactosylceramide (d18:1/16:0); Galbeta-Cer(d18:1/16:0); N-(Hexadecanoyl)-1-beta-galactosyl-sphing-4-enine; N-(hexadecanoyl)-beta-D-galactosylsphingosine; N-(palmitoyl)-beta-D-galactosylsphingosine; N-Palmitoylgalactosylsphingosine

MetaCyc CPD-25368; ChEBI 83259

Consumed in:
- H2O + beta-D-galactosyl-(1<->1')-N-hexadecanoylsphingosine <=> beta D-Galactose + sphing-4-enine-16-ceramide (rxn56768)
- H2O + beta-D-galactosyl-(1<->1')-N-hexadecanoylsphingosine <=> Galactose + sphing-4-enine-16-ceramide (rxn58639)